MNXR187412: reaction in the MetaNetX namespace

Reaction: CMP (MNXM1103302) + H(+) (MNXM1) + Sialyl-Tn-Antigen (MNXM744217) = CMP-N-acetyl-beta-neuraminate (MNXM1103953) + D-Gal-NAc--Glycoproteins (MNXM739755)
Mass and charge balanced.
Compounds:
- CMP (MNXM1103302; chebi:60377), C9H12N3O8P, charge -2, SMILES NC1=NC(=O)N([C@@H]2O[C@H](COP(=O)([O-])[O-])[C@@H](O)[C@H]2O)C=C1
- H(+) (MNXM1; mnx:PROTON), H, charge 1, SMILES [H+]
- Sialyl-Tn-Antigen (MNXM744217; seedM:cpd36359), C22H34N3O15*3, charge 0, SMILES [*][NH2+][C@H](C([*])=O)C([*])O[C@H]1O[C@H](CO[C@]2(C(=O)[O-])C[C@H](O)[C@@H](NC(C)=O)[C@H]([C@H](O)[C@H](O)CO)O2)[C@H](O)[C@H](O)[C@H]1NC(C)=O
- CMP-N-acetyl-beta-neuraminate (MNXM1103953; chebi:57812), C20H29N4O16P, charge -2, SMILES CC(=O)N[C@H]1[C@H]([C@H](O)[C@H](O)CO)O[C@](OP(=O)([O-])OC[C@H]2O[C@@H](N3C=CC(N)=NC3=O)[C@H](O)[C@@H]2O)(C(=O)[O-])C[C@@H]1O
- D-Gal-NAc--Glycoproteins (MNXM739755; seedM:cpd26817), C11H18N2O7*3, charge 1, SMILES [*][NH2+][C@H](C([*])=O)C([*])O[C@H]1O[C@H](CO)[C@H](O)[C@H](O)[C@H]1NC(C)=O

The same reaction in each source database:
- ModelSEED rxn47388: CMP-N-acetylneuraminate + D-Gal-NAc--Glycoproteins = CMP + H+ + Sialyl-Tn-Antigen
